GGA2 (golgi-associated, gamma adaptin ear containing, ARF binding protein 2)
Signalling relations curated in SPIKE. Organism: Homo sapiens.

- Interacts with: SORL1 (Y2H) [PMID 11821067]; SPG21 (IP) [PMID 16189514]; MON2 [PMID 18418388]; SORT1 (Y2H) [PMID 11331584]; TRIM23 (IP) [PMID 16189514]; PIN1 (IP) [PMID 16189514, 16713569]; NAA10 (Y2H) [PMID 16189514]; IGF2R (Y2H) [PMID 11387475]; ARF1 (Y2H) [PMID 10747089]; RABEP1 (Y2H) [PMID 10747088, 12505986, 17145710]; RABGEF1 [PMID 12505986]; LRP3 (Y2H) [PMID 11390366]; CLTC [PMID 11301005]; SYNRG [PMID 10747088]; HGS (Y2H) [PMID 15611048]; ARF3 (IP) [PMID 16713569]